Candidate Homo sapiens genes, from OCR of the figure and alias matching: BRPF1, KAT6A, TRIM24, PIK3CA

Caption: KAT6A/MOZ interacts with ING5, EAF6 and BRPF1, and highly promotes H3K23 acetylation, and recruits TRIM24 binding with PIK3CA promoter to upregulate its transcription, resulting in PI3K/AKT signaling pathway activation and glioma tumorigenesis.
Paper: Histone acetyltransferase KAT6A upregulates PI3K/AKT signaling through TRIM24 binding. Deguan Lv, et al. Cancer Res. ;77(22):6190-6201. PMC5690809, F7
Pathway figure: Histone acetyltransferase KAT6A upregulates PI3K/AKT signaling through TRIM24 binding
